MNXR133649: L-xylulose reductase

Reaction: erythritol (MNXM1371602) + NADP(+) (MNXM5) = H(+) (MNXM1) + L-erythrulose (MNXM59384) + NADPH (MNXM738702)
Mass and charge balanced.
Compounds:
- erythritol (MNXM1371602; chebi:17113), C4H10O4, charge 0, SMILES OC[C@@H](O)[C@@H](O)CO
- NADP(+) (MNXM5; chebi:58349), C21H25N7O17P3, charge -3, SMILES NC(=O)C1=CC=C[N+]([C@@H]2O[C@H](COP(=O)([O-])OP(=O)([O-])OC[C@H]3O[C@@H](N4C=NC5=C4N=CN=C5N)[C@H](OP(=O)([O-])[O-])[C@@H]3O)[C@@H](O)[C@H]2O)=C1
- H(+) (MNXM1; mnx:PROTON), H, charge 1, SMILES [H+]
- L-erythrulose (MNXM59384; chebi:27913), C4H8O4, charge 0, SMILES O=C(CO)[C@@H](O)CO
- NADPH (MNXM738702; chebi:57783), C21H26N7O17P3, charge -4, SMILES NC(=O)C1=CN([C@@H]2O[C@H](COP(=O)([O-])OP(=O)([O-])OC[C@H]3O[C@@H](N4C=NC5=C4N=CN=C5N)[C@H](OP(=O)([O-])[O-])[C@@H]3O)[C@@H](O)[C@H]2O)C=CC1
EC numbers: 1.1.1.10 (L-xylulose reductase)

The same reaction in each source database:
- SABIO-RK 8045: H+ + NADPH + L-Erythrulose = NADP+ + Erythritol
